Organisms with evidence: Abies grandis, Picea abies, Pinus contorta, Pinus taeda
Source: PlantCyc 17.0

Reaction steps (part 2 of 2):
4. geranyl pyrophosphate => β-myrcene + pyrophosphate (EC 4.2.3.15)
   enzyme: myrcene synthase [Abies grandis], encoded by f-δsel1 (AG4); evidence: PMID 9442047. Note: δ-Selinene synthase is primarily involved in the biosynthesis of sesquiterpenes in Abies grandis (Grand Fir) but has been shown to produce a range of monoterpenes when incubated in the presence of geranyl diphosphate. Sesquiterpenes detected (in decreasing amounts): (+)-δ-selinene (25.3%), (E,E)-germacrene B (17.4%), guaia-6,9-diene (9.7%), germacrene A (6.7%), (+)-δ-amorphene (6.4%), germacrene C (3.4%), (-)-α-amorphene (2.7%), α-selinene (1.7%), (-)-β-caryophyllene (1.5%), (+)-δ-cadinene (1.4%), (Z,E)-germacrene B (1.3% tentative assignment), seli-3,7(11)-diene (1.2%), (-)-germacrene D (0.8%), α-humulene (0.7%), (S)-β-bisabolene (0.7%), sibirene (0.7%), α-guaiene (0.2%), (+)-α-cadinene (0.2%), α-ylangene (0.1%) and α-copaene (0.1%). Several additional unknown sesquiterpenes were detected in minor amounts (less than 1%). Monoterpenes detected (in decreasing amounts): (4S)-limonene (41.2%), (Z)-β-ocimene (22.4%), β-myrcene (15.1%), terpinolene (9.3%), (E)-β-ocimene (6.0%), α-terpinene (3.6%), γ-terpinene (2.4%) and several others detected in minor amounts (less than 1%).
   enzyme: myrcene synthase [Abies grandis], encoded by f-γhum (AG5); evidence: PMID 9442047. Note: γ-Humulene synthase is primarily involved in the biosynthesis of sesquiterpenes in Abies grandis (Grand Fir) but has been shown to produce a range of monoterpenes when incubated in the presence of geranyl diphosphate. Sesquiterpenes detected (in decreasing amounts): γ-humulene (28.6%), sibirene (15.1%), longifolene (11.8%), β-himachalene (7.2%), γ-himachalene (5.8%), α-himachalene (4.8%), (S)-β-bisabolene (3.9%), α-longipinene (3.4%), (+)-sativene (3.1%), α-ylangene (2.7%), β-gurjunene (2.0%), (E) γ-bisabolene (1.9%), β-longipinene (1.5%), (E)-β-farnesene (1.3%). A large number of sesquiterpenes produced in small amounts were also detected: α-cubebene (0.9%), (+)-δ-amorphene (0.5%), (-)-α-amorphene (0.5%), β-ylangene (0.3%), longicyclene (0.2%), α-cubebene (0.1%), (-)-β-cubebene (0.1%), α-copaene (0.1%), (Z,E)-germacrene B (0.1%), and cyclosativene (<0.1%). Twenty-six additional sesquiterpenes in amounts below 1% were detected. Monoterpenes detected (in decreasing amounts): (4S)-limonene (65%), terpinolene (21%), β-myrcene (9%), (E)-β-ocimene (5%) and several other detected in minor amounts (less than 1%).
   enzyme: myrcene synthase [Arabidopsis thaliana], encoded by TPS10 (AT2G24210); evidence: PMID 10700382. Note: Partial protein lacking the first 36 amino acids of the polypeptide. These 36 acids are postulated to be part of the targeting signal. Therefore the truncation does not affect the mature protein studied in E.coli. β-Myrcene is the main conversion product catalyzed by TPS10 (56%), followed by (E)-β-ocimene (20%) and minor amounts of cyclic monoterpenes (each less than 5%): limonene, 2-carene and tricyclene.
   enzyme: myrcene synthase [Picea abies], encoded by TPS-Car; evidence: PMID 12602896. Note: A cDNA clone was isolated from young developing shoots and foliage of Norway spruce (Picea abies L. Karst). The cDNA cloned and expressed into E. coli where it was tested for its terpene synthase activity in the presence of geranyl pyrophosphate, (2E,6E)-farnesyl pyrophosphate and geranylgeranyl pyrophosphate. Of the three tested substrates, only geranyl pyrophosphate amounted any detectable product: (+)-3-carene (77.7%), terpinolene (11%), sabinene (5%), β-myrcene (3%), γ-terpinene (1%), (-)-α-pinene (0.9%), (-)-β-phellandrene (0.7%), α-terpinene (0.6%), (4S)-limonene (0.4%).
   enzyme: myrcene synthase [Arabidopsis thaliana], encoded by AT3G25810
   enzyme: myrcene synthase [Picea abies], encoded by TPS-Pin; evidence: PMID 15310829. Note: A cDNA clone was isolated from the shoots of Norway spruce (Picea abies L. Karst) seedlings. The cDNA cloned and expressed into E. coli where was tested for its terpene synthase activity in the presence of geranyl pyrophosphate, (2E,6E)-farnesyl pyrophosphate and geranylgeranyl pyrophosphate. Of the three tested substrates, only geranyl pyrophosphate amounted any detectable product. The enzyme predominantly catalyzed the formation (-)-β-pinene (57.1%), (-)-α-pinene (27.4%), (-)-β-phellandrene (11%), β-myrcene (2.1%), and trace amounts of (4R)-limonene (0.7%), (+)-α-pinene (0.7%), (+)-β-pinene (0.6%), (4S)-limonene (0.4%).
   enzyme: myrcene synthase [Picea abies], encoded by TPS-Lim; evidence: PMID 15310829. Note: A cDNA clone was isolated from the shoots of Norway spruce (Picea abies L. Karst) seedlings. The cDNA cloned and expressed into E. coli where it was tested for its terpene synthase activity in the presence of geranyl pyrophosphate, (2E,6E)-farnesyl pyrophosphate and geranylgeranyl pyrophosphate. In the presence of geranyl pyrophosphate, the enzyme predominantly catalyzed the formation (4S)-limonene (87.8%) with small amount of β-myrcene (5.2%), (-)-α-pinene (4.4%), (4R)-limonene (2.1%), and (-)-β-pinene (0.5%).
   enzyme: myrcene synthase [Abies grandis], encoded by g-myr; evidence: PMID 9268308. Note: A cDNA clone was isolated from the stem tissue of Grand fir (Abies grandis) saplings. The cDNA cloned and expressed into E. coli where was tested for its terpene synthase activity in the presence of geranyl pyrophosphate, (2E,6E)-farnesyl pyrophosphate and geranylgeranyl pyrophosphate. Of the three tested substrates, only geranyl pyrophosphate amounted any detectable product. The enzyme catalyzed the formation of a single compound: β-myrcene.
   enzyme: β-myrcene synthase [Solanum lycopersicum], encoded by MTS2; evidence: PMID 17440821. Note: A cDNA was isolated from Solanum lycopersicum leaves induced after spider mite bite. The cDNA was recombinantly expressed in E.coli and the molecular weight of the protein was determined at 68.7 kDa. The protein was shown to catalyze the conversion of geranyl diphosphate to β-myrcene, (-)-β-phellandrene and sabinene.
   enzyme: myrcene synthase [Arabidopsis thaliana], encoded by TPS-Cin (AT3G25820); evidence: PMID 15299125. Note: The main product of the conversion of geranyl-PP by TPS-Cin is the monoterpene 1,8-cineole (52%). This enzyme is however also able to calalyze the biosynthesis of several additional monoterpenes, albeit in minor quantities: sabinene (14.5%), myrcene (13.3%), β-pinene (7.8%), limonene (4%), α-terpineol (2.4%), α-pinene (1.9%), terpinolene (0.8%) and α-thujene (0.6%).
   enzyme: myrcene synthase [Picea abies], encoded by TPS-Lin; evidence: PMID 15310829. Note: A cDNA clone was isolated from the shoots of Norway spruce (Picea abies L. Karst) seedlings. The cDNA cloned and expressed into E. coli where it was tested for its terpene synthase activity in the presence of geranyl pyrophosphate, (2E,6E)-farnesyl pyrophosphate and geranylgeranyl pyrophosphate. In the presence of geranyl pyrophosphate, the enzyme predominantly catalyzed the formation (-)-linalool (96.6%), a small amount of (+)-linalool (1.6%) and trace amounts of (E)-β-ocimene (1.0%), β-myrcene (0.2%), (+)-3-carene (0.2%), and terpinolene (0.1%).
   enzyme: myrcene synthase//(E)-beta-ocimene synthase [Arabidopsis thaliana], encoded by AT3G25830
   enzyme: myrcene synthase [Picea abies], encoded by TPS-Myr; evidence: PMID 15310829. Note: A cDNA clone was isolated from the shoots of Norway spruce (Picea abies L. Karst) seedlings. The cDNA cloned and expressed into E. coli where it was tested for its terpene synthase activity in the presence of geranyl pyrophosphate, (2E,6E)-farnesyl pyrophosphate and geranylgeranyl pyrophosphate. Of the three tested substrates, only geranyl pyrophosphate amounted any detectable product. The enzyme catalyzed the formation of a single compound: β-myrcene.
5. geranyl pyrophosphate => (-)-β-phellandrene + pyrophosphate (EC 4.2.3.52)
   enzyme: β-phellandrene synthase [Abies grandis], encoded by g-lim1; evidence: PMID 9268308. Note: A cDNA clone was isolated from the stem tissue of Grand fir (Abies grandis) saplings. The cDNA cloned and expressed into E. coli where was tested for its terpene synthase activity in the presence of geranyl pyrophosphate, (2E,6E)-farnesyl pyrophosphate and geranylgeranyl pyrophosphate. Of the three tested substrates, only geranyl pyrophosphate amounted any detectable product. The main product catalyzed by the enzyme is (4S)-limonene, however, smaller amounts of (-)-β-pinene, (-)-α-pinene and (-)-β-phellandrene were also found [optical pure standards were not available for the confirmation of the β-phellandrene enantiomeric form; stereochemical considerations however suggested it to be in the (-)-(4S) form].
   enzyme: β-phellandrene synthase [Picea abies], encoded by TPS-Car; evidence: PMID 12602896. Note: A cDNA clone was isolated from young developing shoots and foliage of Norway spruce (Picea abies L. Karst). The cDNA cloned and expressed into E. coli where it was tested for its terpene synthase activity in the presence of geranyl pyrophosphate, (2E,6E)-farnesyl pyrophosphate and geranylgeranyl pyrophosphate. Of the three tested substrates, only geranyl pyrophosphate amounted any detectable product: (+)-3-carene (77.7%), terpinolene (11%), sabinene (5%), β-myrcene (3%), γ-terpinene (1%), (-)-α-pinene (0.9%), (-)-β-phellandrene (0.7%), α-terpinene (0.6%), (4S)-limonene (0.4%).
   enzyme: β-phellandrene synthase [Abies grandis], encoded by g-pin2 (AG11); evidence: PMID 10441373. Note: (-)-Limonene synthase/(-)-α-pinene synthase is primarily involved in the biosynthesis of a range of monoterpenes in Abies grandis (Grand Fir). The monoterpenes detected were (in decreasing amounts): (4S)-limonene (35%), (-)-α-pinene (24%), (-)-β-phellandrene (20%), (-)-β-pinene (11%), sabinene (10%), and several other detected in minor amounts (less than 5%).
   enzyme: β-phellandrene synthase [Picea abies], encoded by TPS-Pin; evidence: PMID 15310829. Note: A cDNA clone was isolated from the shoots of Norway spruce (Picea abies L. Karst) seedlings. The cDNA cloned and expressed into E. coli where was tested for its terpene synthase activity in the presence of geranyl pyrophosphate, (2E,6E)-farnesyl pyrophosphate and geranylgeranyl pyrophosphate. Of the three tested substrates, only geranyl pyrophosphate amounted any detectable product. The enzyme predominantly catalyzed the formation (-)-β-pinene (57.1%), (-)-α-pinene (27.4%), (-)-β-phellandrene (11%), β-myrcene (2.1%), and trace amounts of (4R)-limonene (0.7%), (+)-α-pinene (0.7%), (+)-β-pinene (0.6%), (4S)-limonene (0.4%).
   enzyme: β-phellandrene synthase [Abies grandis], encoded by g-βphe (AG8); evidence: PMID 10441373. Note: (-)-(4S)-β-Phellandrene synthase is primarily involved in the biosynthesis of a range of monoterpenes in Abies grandis (Grand Fir). The monoterpenes detected were (in decreasing amounts): (-)-β-phellandrene (52%), (-)-β-pinene (34%), (-)-α-pinene (9%), (4S)-limonene (6%), and several other detected in minor amounts (less than 5%).
   enzyme: β-phellandrene synthase [Solanum lycopersicum], encoded by MTS2; evidence: PMID 17440821. Note: A cDNA was isolated from Solanum lycopersicum leaves induced after spider mite bite. The cDNA was recombinantly expressed in E.coli and the molecular weight of the protein was determined at 68.7 kDa. The protein was shown to catalyze the conversion of geranyl diphosphate to β-myrcene, (-)-β-phellandrene and sabinene.
6. geranyl pyrophosphate => (+)-3-carene + pyrophosphate (EC 4.2.3.107)
   enzyme: 3-carene synthase [Picea abies], encoded by TPS-Car; evidence: PMID 12602896. Note: A cDNA clone was isolated from young developing shoots and foliage of Norway spruce (Picea abies L. Karst). The cDNA cloned and expressed into E. coli where it was tested for its terpene synthase activity in the presence of geranyl pyrophosphate, (2E,6E)-farnesyl pyrophosphate and geranylgeranyl pyrophosphate. Of the three tested substrates, only geranyl pyrophosphate amounted any detectable product: (+)-3-carene (77.7%), terpinolene (11%), sabinene (5%), β-myrcene (3%), γ-terpinene (1%), (-)-α-pinene (0.9%), (-)-β-phellandrene (0.7%), α-terpinene (0.6%), (4S)-limonene (0.4%).
   enzyme: 3-carene synthase [Salvia stenophylla], encoded by cs; evidence: PMID 12591260. Note: A cDNA clone was isolated from peltate glandular trichomes of Salvia stenophylla. The cDNA was recombinantly expressed in E.coli, followed by purification and characterization. The cDNA encoded a gene that shares identity with monoterpene synthases. The enzyme catalyzed the conversion of geranyl diphosphate to (+)-3-carene along with lesser amounts of (+)-(4R)-limonene, β-myrcene, 4-carene and (+)-β-phellandrene. The enzyme reaction is independent of metal cation requirement.
   enzyme: 3-carene synthase [Picea abies], encoded by TPS-Lin; evidence: PMID 15310829. Note: A cDNA clone was isolated from the shoots of Norway spruce (Picea abies L. Karst) seedlings. The cDNA cloned and expressed into E. coli where it was tested for its terpene synthase activity in the presence of geranyl pyrophosphate, (2E,6E)-farnesyl pyrophosphate and geranylgeranyl pyrophosphate. In the presence of geranyl pyrophosphate, the enzyme predominantly catalyzed the formation (-)-linalool (96.6%), a small amount of (+)-linalool (1.6%) and trace amounts of (E)-β-ocimene (1.0%), β-myrcene (0.2%), (+)-3-carene (0.2%), and terpinolene (0.1%).
7. geranyl pyrophosphate => tricyclene + pyrophosphate (EC 4.2.3.105)
   enzyme: tricyclene synthase [Arabidopsis thaliana], encoded by TPS10 (AT2G24210); evidence: PMID 10700382. Note: Partial protein lacking the first 36 amino acids of the polypeptide. These 36 acids are postulated to be part of the targeting signal. Therefore the truncation does not affect the mature protein studied in E.coli. β-Myrcene is the main conversion product catalyzed by TPS10 (56%), followed by (E)-β-ocimene (20%) and minor amounts of cyclic monoterpenes (each less than 5%): limonene, 2-carene and tricyclene.
8. geranyl pyrophosphate => (-)-camphene + pyrophosphate (EC 4.2.3.117)
   enzyme: camphene synthase [Abies grandis], encoded by g-cam (AG6); evidence: PMID 10441373. Note: (-)-(1S,4R)-Camphene synthase is primarily involved in the biosynthesis of a range of monoterpenes in Abies grandis (Grand Fir). The monoterpenes detected were (in decreasing amounts): (-)-camphene (54%), (-)-α-pinene (32%), (4S)-limonene (7%), and several other detected in minor amounts (less than 5%).
   follows step 1, 2, 3, 4, 5, 6

Genes (22): f-δsel1, g-lim1, f-γhum, LC, g-teo, TPS10, TPS-Car, g-pin2, AT3G25810, FES, TPS-Pin, TPS-Lim, g-cam, g-βphe, TPS-Cin, g-pin1, g-myr, MTS2, TPS-Lin, AT3G25830, TPS-Myr, cs

This is the pathway oleoresin monoterpene volatiles biosynthesis (part 2 of 2)
